Automatic matches of the figure's words to Homo sapiens gene names (unchecked): CDH2, CDH1, CTNNB1, TRIM35

Caption: Schematic diagram of TRIM33 affecting renal cancer cell proliferation and EMT through the Wnt/β-catenin pathway (requires further experimental proof).
Paper: TRIM33 Overexpression Inhibits the Progression of Clear Cell Renal Cell Carcinoma In Vivo and In Vitro. Yingkun Xu, et al. Biomed Res Int. 2020;2020:8409239. PMC7468622, F7
Pathway figure: TRIM33 affecting renal cancer cell proliferation and EMT through the Wnt/Beta-catenin pathway (requires further experimental proof)
